MNXR162319: reaction in the MetaNetX namespace

Reaction: 5-phospho-alpha-D-ribose 1-diphosphate (MNXM1104453) + NH4(+) (MNXM729302) = diphosphate (MNXM11) + 5-phospho-beta-D-ribosylamine (MNXM1363982)
Mass and charge balanced.
Compounds:
- 5-phospho-alpha-D-ribose 1-diphosphate (MNXM1104453; chebi:58017), C5H8O14P3, charge -5, SMILES O=P([O-])([O-])OC[C@H]1O[C@H](OP(=O)([O-])OP(=O)([O-])[O-])[C@H](O)[C@@H]1O
- NH4(+) (MNXM729302; chebi:28938), H4N, charge 1, SMILES [H][N+]([H])([H])[H]
- diphosphate (MNXM11; chebi:33019), HO7P2, charge -3, SMILES [H]OP(=O)([O-])OP(=O)([O-])[O-]
- 5-phospho-beta-D-ribosylamine (MNXM1363982; chebi:58681), C5H11NO7P, charge -1, SMILES [NH3+][C@@H]1O[C@H](COP(=O)([O-])[O-])[C@@H](O)[C@H]1O

The same reaction in each source database:
- BiGG PRBT: Diphosphate + 5-Phospho-beta-D-ribosylamine = H+ + 5-Phospho-alpha-D-ribose 1-diphosphate + Ammonia
